Curated chemical-gene interactions, Comparative Toxicogenomics Database
Organism: Homo sapiens

The compound results in increased expression of protein:
- CXCL8, ICAM1 (PMID 21439359)

Interactions in context:
- bromotetrandrine promotes the reaction [[ferric oxide co-treated with the compound co-treated with Daunorubicin] results in increased expression of BAX protein] (PMID 19421372)
- bromotetrandrine promotes the reaction [[ferric oxide co-treated with the compound co-treated with Daunorubicin] results in increased expression of CASP3 protein] (PMID 19421372)

Compound: ferrous oxide (MeSH C034236)
